Polyribonucleotide nucleotidyltransferase 1, mitochondrial (gene PNPT1, UniProt Q8TCS8, HMDBP01290, locus 2p15); also called 3'-5' RNA exonuclease OLD35, PNPase 1, PNPase old-35, Polynucleotide phosphorylase 1, Polynucleotide phosphorylase-like protein

Organism: Homo sapiens
Type: enzyme
EC: 2.7.7.8
Location: Mitochondrion
General function: Involved in 3'-5'-exoribonuclease activity
Specific function: RNA-binding protein implicated in numerous RNA metabolic processes. Hydrolyzes single-stranded polyribonucleotides processively in the 3'-to-5' direction. Mitochondrial intermembrane factor with RNA-processing exoribonulease activity. Component of the mitochondrial degradosome (mtEXO) complex, that degrades 3' overhang double-stranded RNA with a 3'-to-5' directionality in an ATP-dependent manner. Required for correct processing and polyadenylation of mitochondrial mRNAs. Plays a role as a cytoplasmic RNA import factor that mediates the translocation of small RNA components, like the 5S RNA, the RNA subunit of ribonuclease P and the mitochondrial RNA-processing (MRP) RNA, into the mitochondrial matrix. Plays a role in mitochondrial morphogenesis and respiration; regulates the expression of the electron transport chain (ETC) components at the mRNA and protein levels. In the cytoplasm, shows a 3'-to-5' exoribonuclease mediating mRNA degradation activity; degrades c-myc mRNA upon treatment with IFNB1/IFN-beta, resulting in a growth arrest in melanoma cells. Regulates the stability of specific mature miRNAs in melanoma cells; specifically and selectively degrades miR-221, preferentially. Plays also a role in RNA cell surveillance by cleaning up oxidized RNAs. Binds to the RNA subunit of ribonuclease P, MRP RNA and miR-221 microRNA.
Domains: S1 (PF00575), KH_1 (PF00013), PNPase (PF03726), RNase_PH (PF01138), RNase_PH_C (PF03725)

Reactions:
RNA(n + 1) + Phosphate = RNA(n) + a nucleoside diphosphate (experimental data)
RNA+Phosphate = RNA+ADP (experimental data; R00437)
reaction R00438 (experimental data)
reaction R00439 (experimental data)
RNA+Phosphate = RNA+CDP (experimental data; R00440)

Pathways:
Purine metabolism (map00230); Pyrimidine metabolism (map00240); Pyrimidine metabolism (map00240); RNA degradation (map03018)

Associated metabolites:
Guanosine diphosphate; Uridine 5'-diphosphate; CDP; ADP; Phosphate; dTDP

Gene Ontology:
Biological process: rRNA import into mitochondrion; cellular response to oxidative stress; protein homotrimerization; mitochondrion morphogenesis; cellular response to interferon-beta; negative regulation of growth; regulation of cellular respiration; mitochondrial mRNA catabolic process; mitochondrial RNA 3'-end processing; mitochondrial RNA 5'-end processing; mitotic cell cycle arrest; nuclear polyadenylation-dependent mRNA catabolic process; positive regulation of miRNA catabolic process; positive regulation of mitochondrial RNA catabolic process; positive regulation of mRNA catabolic process; regulation of cellular senescence; mitochondrial mRNA polyadenylation
Cellular component: mitochondrial degradosome; mitochondrial intermembrane space; plasma membrane
Component: mitochondrion; intracellular membrane-bounded organelle; membrane-bounded organelle; organelle
Function: 3'-5'-exoribonuclease activity; 3'-5' exonuclease activity; exonuclease activity; polyribonucleotide nucleotidyltransferase activity; hydrolase activity, acting on ester bonds; nucleic acid binding; rna binding; transferase activity, transferring phosphorus-containing groups; nucleotidyltransferase activity; transferase activity; hydrolase activity; nuclease activity; catalytic activity; binding
Molecular function: polyribonucleotide nucleotidyltransferase activity; poly(U) RNA binding; poly(G) RNA binding; miRNA binding; 3'-5'-exoribonuclease activity
Process: macromolecule metabolic process; cellular macromolecule metabolic process; rna metabolic process; mrna catabolic process; metabolic process; rna catabolic process; rna processing

References:
PMID 15815621, PMID 15489334, PMID 19608861, PMID 17924679, PMID 19413330, PMID 17525332, PMID 17974005, PMID 12419256, PMID 12473748, PMID 12798676, PMID 16934922